Lipopolysaccharides (part 4 of 14)
Rattus norvegicus, Comparative Toxicogenomics Database, MeSH D008070

- [Chlorpyrifos co-treated with Lipopolysaccharides] results in increased expression of GFAP protein (PMID 30236991)
- Hydrogen inhibits the reaction [[Chlorpyrifos co-treated with Lipopolysaccharides] results in increased expression of GFAP protein] (PMID 30236991)
- [Lipopolysaccharides co-treated with Chlorpyrifos] results in increased expression of GFAP protein (PMID 30236991)
- NFE2L2 protein affects the reaction [Probucol inhibits the reaction [Lipopolysaccharides results in increased expression of GFAP protein]] (PMID 28881715)
- Probucol inhibits the reaction [Lipopolysaccharides results in increased expression of GFAP protein] (PMID 28881715)
- Troglitazone inhibits the reaction [Lipopolysaccharides results in increased expression of GFAP protein] (PMID 24481447)
- [Lipopolysaccharides co-treated with Isoniazid] results in increased activity of GGT1 protein (PMID 25331106)
- IL1B protein affects the reaction [Lipopolysaccharides affects the expression of GHRL protein] (PMID 16959954)
- IL1RN protein inhibits the reaction [Lipopolysaccharides affects the expression of GHRL protein] (PMID 16959954)
- Indomethacin inhibits the reaction [Lipopolysaccharides affects the expression of GHRL protein] (PMID 16959954)
- cyclopamine inhibits the reaction [SHH protein inhibits the reaction [Lipopolysaccharides results in decreased expression of and results in decreased localization of GLI1 protein]] (PMID 21110116)
- Lipopolysaccharides results in decreased expression of and results in decreased localization of GLI1 protein (PMID 21110116)
- SHH protein inhibits the reaction [Lipopolysaccharides results in decreased expression of and results in decreased localization of GLI1 protein] (PMID 21110116)
- [Lipopolysaccharides co-treated with Ranitidine] results in increased expression of GOT1 mRNA (PMID 16415329)
- Pioglitazone inhibits the reaction [[Ethanol co-treated with Lipopolysaccharides] results in increased expression of GOT1 protein] (PMID 15318101)
- 17-(dimethylaminoethylamino)-17-demethoxygeldanamycin inhibits the reaction [Lipopolysaccharides results in increased activity of GPT protein] (PMID 27224288)
- 4-phenylbutyric acid inhibits the reaction [[Lipopolysaccharides co-treated with Galactosamine] results in increased activity of GPT protein] (PMID 28844859)
- [Ethanol co-treated with Lipopolysaccharides] results in increased expression of GPT protein (PMID 15318101)
- Lactulose inhibits the reaction [[Thioacetamide co-treated with Galactosamine co-treated with Lipopolysaccharides] results in increased expression of GPT protein] (PMID 36414212)
- [Lipopolysaccharides co-treated with Galactosamine] results in increased activity of GPT protein (PMID 28844859)
- [Lipopolysaccharides co-treated with Isoniazid] results in increased activity of GPT protein (PMID 25331106)
- Pioglitazone inhibits the reaction [[Ethanol co-treated with Lipopolysaccharides] results in increased expression of GPT protein] (PMID 15318101)
- qingdu inhibits the reaction [[Thioacetamide co-treated with Galactosamine co-treated with Lipopolysaccharides] results in increased expression of GPT protein] (PMID 36414212)
- Quercetin inhibits the reaction [17-(dimethylaminoethylamino)-17-demethoxygeldanamycin inhibits the reaction [Lipopolysaccharides results in increased activity of GPT protein]] (PMID 27224288)
- [Thioacetamide co-treated with Galactosamine co-treated with Lipopolysaccharides] results in increased expression of GPT protein (PMID 36414212)
- Dexamethasone inhibits the reaction [Lipopolysaccharides results in decreased activity of GPX1 protein] (PMID 26360969)
- Riboflavin inhibits the reaction [Lipopolysaccharides results in decreased activity of GPX1 protein] (PMID 26360969)
- 3-methyladenine promotes the reaction [Lipopolysaccharides results in increased expression of GSDMD protein] (PMID 37654027)
- [Lipopolysaccharides co-treated with Adenosine Triphosphate] results in increased expression of GSDMD protein (PMID 35962723)
- MIR219A1 mRNA inhibits the reaction [[Lipopolysaccharides co-treated with Adenosine Triphosphate] results in increased expression of GSDMD protein] (PMID 35962723)
- Sirolimus inhibits the reaction [Lipopolysaccharides results in increased expression of GSDMD protein] (PMID 37654027)
- 2-(4-morpholinyl)-8-phenyl-4H-1-benzopyran-4-one inhibits the reaction [ginsenoside Rg1 inhibits the reaction [Lipopolysaccharides results in decreased phosphorylation of GSK3B protein]] (PMID 34859534)
- ginsenoside Rg1 inhibits the reaction [Lipopolysaccharides results in decreased phosphorylation of GSK3B protein] (PMID 34859534)
- Simvastatin inhibits the reaction [Lipopolysaccharides results in increased phosphorylation of GSK3B protein] (PMID 18047562)
- Dexamethasone inhibits the reaction [Lipopolysaccharides results in decreased activity of GSR protein] (PMID 26360969)
- Riboflavin inhibits the reaction [Lipopolysaccharides results in decreased activity of GSR protein] (PMID 26360969)
- Thioctic Acid inhibits the reaction [Lipopolysaccharides results in decreased activity of GSR protein] (PMID 19699728)
- Lipopolysaccharides inhibits the reaction [HNF1A protein binds to GSTA2 promoter] (PMID 14561216)
- Lipopolysaccharides inhibits the reaction [USP3 protein binds to GSTA2 promoter] (PMID 14561216)
- Thioctic Acid inhibits the reaction [Lipopolysaccharides results in decreased activity of GUSB protein] (PMID 19699728)
- Heparin inhibits the reaction [[Lipopolysaccharides co-treated with Ranitidine] results in increased expression of GZMB mRNA] (PMID 16401727)
- [Lipopolysaccharides co-treated with Ranitidine] results in increased expression of GZMB mRNA (PMID 16401727)
- [Lipopolysaccharides co-treated with Ranitidine] results in increased expression of H2A mRNA (PMID 16415329)
- semaglutide inhibits the reaction [Lipopolysaccharides results in increased expression of HDAC5 protein] (PMID 36075570)
- 4-phenylbutyric acid inhibits the reaction [[Lipopolysaccharides co-treated with Galactosamine] results in decreased expression of HGF mRNA] (PMID 28844859)
- 4-phenylbutyric acid inhibits the reaction [[Lipopolysaccharides co-treated with Galactosamine] results in decreased expression of HGF protein] (PMID 28844859)
- [Lipopolysaccharides co-treated with Galactosamine] results in decreased expression of HGF mRNA (PMID 28844859)
- [Lipopolysaccharides co-treated with Galactosamine] results in decreased expression of HGF protein (PMID 28844859)
- [kaempferol inhibits the reaction [Lipopolysaccharides co-treated with HIF1A protein]] which results in increased expression of MAPK14 protein (PMID 36049518)
- [kaempferol inhibits the reaction [Lipopolysaccharides co-treated with HIF1A protein]] which results in increased expression of VEGFA protein (PMID 36049518)
- [Lipopolysaccharides co-treated with TNF protein] results in increased expression of HIF1A protein (PMID 36049518)
- bisphenol A diglycidyl ether inhibits the reaction [Curcumin inhibits the reaction [Lipopolysaccharides results in increased expression of HMGB1 protein]] (PMID 29480285)
- [Chlorpyrifos co-treated with Lipopolysaccharides] results in increased expression of HMGB1 protein (PMID 30236991)
- Curcumin inhibits the reaction [Lipopolysaccharides results in increased expression of HMGB1 protein] (PMID 29480285)
- [Lipopolysaccharides co-treated with Chlorpyrifos] results in increased expression of HMGB1 protein (PMID 30236991)
- Caffeine promotes the reaction [Lipopolysaccharides results in increased expression of HMGCR mRNA] (PMID 29958987)
- ethyl 6-(N-(2-chloro-4-fluorophenyl)sulfamoyl)cyclohex-1-ene-1-carboxylate inhibits the reaction [Lipopolysaccharides results in increased expression of HMGCR protein] (PMID 33677747)
- SREBF2 protein affects the reaction [Lipopolysaccharides results in increased expression of HMGCR protein] (PMID 33677747)
- 17-(dimethylaminoethylamino)-17-demethoxygeldanamycin inhibits the reaction [Lipopolysaccharides results in decreased expression of HMOX1 protein] (PMID 27224288)
- bisphenol A diglycidyl ether inhibits the reaction [Curcumin inhibits the reaction [Lipopolysaccharides results in decreased expression of HMOX1 protein]] (PMID 29480285)
- butaprost promotes the reaction [Lipopolysaccharides results in increased expression of HMOX1 mRNA] (PMID 25715797)
- butaprost promotes the reaction [Lipopolysaccharides results in increased expression of HMOX1 protein] (PMID 25715797)
- cobaltiprotoporphyrin promotes the reaction [Lipopolysaccharides results in increased expression of HMOX1 protein] (PMID 25436953)
- cordycepin promotes the reaction [Lipopolysaccharides results in increased expression of and results in increased activity of HMOX1 protein] (PMID 29702279)
- cordycepin promotes the reaction [Lipopolysaccharides results in increased expression of HMOX1 mRNA] (PMID 29702279)
- Curcumin inhibits the reaction [Lipopolysaccharides results in decreased expression of HMOX1 protein] (PMID 29480285)
- [Dimethyl Sulfoxide co-treated with Resveratrol] inhibits the reaction [Lipopolysaccharides results in decreased expression of HMOX1 protein] (PMID 26497626)
- [Galactosamine co-treated with Lipopolysaccharides] results in increased expression of HMOX1 mRNA (PMID 21401295)
- [[Galactosamine co-treated with Lipopolysaccharides] results in increased expression of HMOX1 mRNA] which results in increased chemical synthesis of Bilirubin (PMID 21401295)
- gossypin inhibits the reaction [Lipopolysaccharides results in decreased expression of HMOX1 protein] (PMID 37148149)
- Hemin inhibits the reaction [zinc protoporphyrin inhibits the reaction [Lipopolysaccharides results in increased expression of HMOX1 mRNA]] (PMID 27830717)
- Hemin inhibits the reaction [zinc protoporphyrin inhibits the reaction [Lipopolysaccharides results in increased expression of HMOX1 protein]] (PMID 27830717)
- Hemin promotes the reaction [Lipopolysaccharides results in increased expression of HMOX1 mRNA] (PMID 27830717)
- Hemin promotes the reaction [Lipopolysaccharides results in increased expression of HMOX1 protein] (PMID 27830717)
- [Hydrogen Peroxide co-treated with Ammonium Sulfate] promotes the reaction [[Lipopolysaccharides co-treated with IFNG] results in increased expression of HMOX1] (PMID 15035594)
- [Lipopolysaccharides co-treated with Galactosamine] results in increased expression of HMOX1 mRNA (PMID 19796704)
- [Lipopolysaccharides co-treated with IFNG] results in increased expression of HMOX1 (PMID 15035594)
- Lipopolysaccharides results in increased expression of and results in increased activity of HMOX1 protein (PMID 29702279)
- Lipopolysaccharides results in increased expression of and results in increased secretion of HMOX1 protein (PMID 39233266)
- NFE2L2 protein affects the reaction [Probucol promotes the reaction [Lipopolysaccharides results in increased expression of HMOX1 protein]] (PMID 28881715)
- Probucol promotes the reaction [Lipopolysaccharides results in increased expression of HMOX1 protein] (PMID 28881715)
- Ranitidine promotes the reaction [Lipopolysaccharides results in increased expression of HMOX1 mRNA] (PMID 16415329)
- Resveratrol inhibits the reaction [[Lipopolysaccharides co-treated with Galactosamine] results in increased expression of HMOX1 mRNA] (PMID 19796704)
- [Simvastatin co-treated with Lipopolysaccharides] results in increased expression of HMOX1 protein (PMID 18073186)
- [[Simvastatin co-treated with Lipopolysaccharides] results in increased expression of HMOX1 protein] which affects the localization of RELA protein (PMID 18073186)
- [[Simvastatin co-treated with Lipopolysaccharides] results in increased expression of HMOX1 protein] which results in increased abundance of Superoxides (PMID 18073186)
- [[Simvastatin co-treated with Lipopolysaccharides] results in increased expression of HMOX1 protein] which results in increased phosphorylation of NFKBIA protein (PMID 18073186)
- zinc protoporphyrin inhibits the reaction [Hemin promotes the reaction [Lipopolysaccharides results in increased expression of HMOX1 mRNA]] (PMID 27830717)
- zinc protoporphyrin inhibits the reaction [Hemin promotes the reaction [Lipopolysaccharides results in increased expression of HMOX1 protein]] (PMID 27830717)
- zinc protoporphyrin inhibits the reaction [Lipopolysaccharides results in increased expression of HMOX1 mRNA] (PMID 27830717)
- zinc protoporphyrin inhibits the reaction [Lipopolysaccharides results in increased expression of HMOX1 protein] (PMID 27830717)
- [Lipopolysaccharides co-treated with Ranitidine] results in decreased expression of HNF4A mRNA (PMID 16415329)
- HNRNPD mutant form inhibits the reaction [2,2'-(hydroxynitrosohydrazono)bis-ethanamine inhibits the reaction [Lipopolysaccharides results in increased expression of and results in increased activity of MMP9 protein]] (PMID 16683234)
- [Lipopolysaccharides co-treated with Ranitidine] results in increased expression of HOMER1 mRNA (PMID 16415329)
- [Lipopolysaccharides co-treated with Ranitidine] results in increased expression of HOXA5 mRNA (PMID 16415329)
- Lactulose inhibits the reaction [[Thioacetamide co-treated with Galactosamine co-treated with Lipopolysaccharides] results in increased expression of HP protein] (PMID 36414212)
- qingdu inhibits the reaction [[Thioacetamide co-treated with Galactosamine co-treated with Lipopolysaccharides] results in increased expression of HP protein] (PMID 36414212)
- [Thioacetamide co-treated with Galactosamine co-treated with Lipopolysaccharides] results in increased expression of HP protein (PMID 36414212)
- [Lipopolysaccharides co-treated with Ranitidine] results in increased expression of HSPA1A mRNA (PMID 16415329)
- 4-phenylbutyric acid inhibits the reaction [[Lipopolysaccharides co-treated with Galactosamine] results in increased expression of HSPA5 mRNA] (PMID 28844859)
- 4-phenylbutyric acid inhibits the reaction [[Lipopolysaccharides co-treated with Galactosamine] results in increased expression of HSPA5 protein] (PMID 28844859)
- 4-phenylbutyric acid inhibits the reaction [Lipopolysaccharides results in increased expression of HSPA5 protein] (PMID 37654027)
- ethyl 6-(N-(2-chloro-4-fluorophenyl)sulfamoyl)cyclohex-1-ene-1-carboxylate inhibits the reaction [Lipopolysaccharides results in increased expression of HSPA5 protein] (PMID 33677747)
- [Lipopolysaccharides co-treated with Galactosamine] results in increased expression of HSPA5 mRNA (PMID 28844859)
- [Lipopolysaccharides co-treated with Galactosamine] results in increased expression of HSPA5 protein (PMID 28844859)
- SREBF2 protein affects the reaction [Lipopolysaccharides results in increased expression of HSPA5 protein] (PMID 33677747)
- [kaempferol inhibits the reaction [Lipopolysaccharides co-treated with TNF protein]] which results in increased phosphorylation of HSPB1 protein (PMID 36049518)
- [Lipopolysaccharides co-treated with TNF protein] results in increased phosphorylation of HSPB1 protein (PMID 36049518)
- [SB 203580 inhibits the reaction [Lipopolysaccharides co-treated with TNF protein]] which results in increased phosphorylation of HSPB1 protein (PMID 36049518)
- Ranitidine promotes the reaction [Lipopolysaccharides results in increased expression of HSPB8 mRNA] (PMID 16415329)
- HTR1A protein affects the susceptibility to Lipopolysaccharides (PMID 12479973)
- HTR2C protein affects the susceptibility to Lipopolysaccharides (PMID 12479973)
- Acetylcysteine inhibits the reaction [Lipopolysaccharides results in increased expression of ICAM1 mRNA] (PMID 20885979)
- Carrageenan promotes the reaction [Lipopolysaccharides results in increased expression of ICAM1 mRNA] (PMID 22330755)
- Curcumin inhibits the reaction [Lipopolysaccharides results in increased expression of ICAM1 mRNA] (PMID 20885979)
- Curcumin inhibits the reaction [Lipopolysaccharides results in increased expression of ICAM1 protein] (PMID 35549587)
- Cysteine analog inhibits the reaction [Lipopolysaccharides results in increased expression of ICAM1 mRNA] (PMID 21308383)
- Glucosamine inhibits the reaction [Lipopolysaccharides results in increased expression of ICAM1 protein] (PMID 19098112)
- ICAM1 protein affects the reaction [Curcumin affects the reaction [Lipopolysaccharides affects the expression of IL10 protein]] (PMID 35549587)
- ICAM1 protein affects the reaction [Curcumin affects the reaction [Lipopolysaccharides affects the expression of IL6 protein]] (PMID 35549587)
- ICAM1 protein affects the reaction [Curcumin affects the reaction [Lipopolysaccharides affects the expression of TNF protein]] (PMID 35549587)
- ICAM1 protein affects the reaction [Curcumin inhibits the reaction [Lipopolysaccharides results in increased phosphorylation of NFKBIA protein]] (PMID 35549587)
- ICAM1 protein affects the reaction [Curcumin inhibits the reaction [Lipopolysaccharides results in increased phosphorylation of RELA protein]] (PMID 35549587)
- ICAM1 protein affects the reaction [Lipopolysaccharides affects the expression of IL10 protein] (PMID 35549587)
- ICAM1 protein affects the reaction [Lipopolysaccharides affects the expression of IL6 protein] (PMID 35549587)
- ICAM1 protein affects the reaction [Lipopolysaccharides affects the expression of TNF protein] (PMID 35549587)
- ICAM1 protein affects the reaction [Lipopolysaccharides results in increased phosphorylation of NFKBIA protein] (PMID 35549587)
- ICAM1 protein affects the reaction [Lipopolysaccharides results in increased phosphorylation of RELA protein] (PMID 35549587)
- MIR34A mRNA promotes the reaction [Sevoflurane inhibits the reaction [Lipopolysaccharides results in increased expression of ICAM1 mRNA]] (PMID 32147387)
- MIR34A mRNA promotes the reaction [Sevoflurane inhibits the reaction [Lipopolysaccharides results in increased expression of ICAM1 protein]] (PMID 32147387)
- OGT inhibits the reaction [Lipopolysaccharides results in increased expression of ICAM1 protein] (PMID 19098112)
- Sevoflurane inhibits the reaction [Lipopolysaccharides results in increased expression of ICAM1 mRNA] (PMID 32147387)
- Sevoflurane inhibits the reaction [Lipopolysaccharides results in increased expression of ICAM1 protein] (PMID 32147387)
- STAT1 inhibits the reaction [Sevoflurane inhibits the reaction [Lipopolysaccharides results in increased expression of ICAM1 mRNA]] (PMID 32147387)
- STAT1 inhibits the reaction [Sevoflurane inhibits the reaction [Lipopolysaccharides results in increased expression of ICAM1 protein]] (PMID 32147387)
- T0901317 inhibits the reaction [Lipopolysaccharides results in increased expression of ICAM1 protein] (PMID 21939782)
- Ranitidine inhibits the reaction [Lipopolysaccharides results in decreased expression of ID2 mRNA] (PMID 16415329)
- Ranitidine inhibits the reaction [Lipopolysaccharides results in decreased expression of ID4 mRNA] (PMID 16415329)
- Ethanol promotes the reaction [Lipopolysaccharides results in increased expression of IFNB1 mRNA] (PMID 20861358)
- 1,2-Dihydroxybenzene-3,5-Disulfonic Acid Disodium Salt inhibits the reaction [Manganese inhibits the reaction [[Lipopolysaccharides co-treated with IFNG protein] results in increased abundance of Nitric Oxide]] (PMID 16488514)
- 1,2-Dihydroxybenzene-3,5-Disulfonic Acid Disodium Salt inhibits the reaction [Manganese promotes the reaction [[Lipopolysaccharides co-treated with IFNG protein] results in increased abundance of Free Radicals]] (PMID 16488514)
- 1,2-Dihydroxybenzene-3,5-Disulfonic Acid Disodium Salt inhibits the reaction [Manganese promotes the reaction [[Lipopolysaccharides co-treated with IFNG protein] results in increased expression of NOS2 mRNA]] (PMID 16488514)
- 1,2-Dihydroxybenzene-3,5-Disulfonic Acid Disodium Salt inhibits the reaction [Manganese promotes the reaction [[Lipopolysaccharides co-treated with IFNG protein] results in increased expression of TNF mRNA]] (PMID 16488514)
- 1,2-Dihydroxybenzene-3,5-Disulfonic Acid Disodium Salt inhibits the reaction [Manganese promotes the reaction [[Lipopolysaccharides co-treated with IFNG protein] results in increased expression of TNF protein]] (PMID 16488514)
- (3R)-((2,3-dihydro-5-methyl-3-((4-morpholinyl)methyl)pyrrolo-(1,2,3-de)-1,4-benzoxazin-6-yl)(1-naphthalenyl))methanone inhibits the reaction [[Lipopolysaccharides co-treated with IFNG protein] results in increased abundance of Nitric Oxide] (PMID 11520904)
- acetovanillone results in decreased susceptibility to [IFNG protein co-treated with Lipopolysaccharides] (PMID 16307444)
- [alpha-Tocopherol co-treated with Lipopolysaccharides] results in increased expression of IFNG mRNA (PMID 24333275)
- Cannabinol inhibits the reaction [[Lipopolysaccharides co-treated with IFNG protein] results in increased abundance of Nitric Oxide] (PMID 11520904)
- Chenodeoxycholic Acid inhibits the reaction [[Lipopolysaccharides co-treated with IFNG protein] results in increased abundance of Nitric Oxide] (PMID 12620498)
- cobaltiprotoporphyrin inhibits the reaction [Lipopolysaccharides results in increased expression of IFNG mRNA] (PMID 20861358)
- Deoxycholic Acid inhibits the reaction [[Lipopolysaccharides co-treated with IFNG protein] results in increased abundance of Nitric Oxide] (PMID 12620498)
- diphenyleneiodonium results in decreased susceptibility to [IFNG protein co-treated with Lipopolysaccharides] (PMID 16307444)
- Edaravone inhibits the reaction [Lipopolysaccharides results in increased expression of IFNG protein] (PMID 15629513)
- [Formaldehyde co-treated with Lipopolysaccharides] results in increased expression of IFNG mRNA (PMID 25845602)
- Formaldehyde promotes the reaction [Lipopolysaccharides results in increased expression of IFNG protein] (PMID 25845602)
- Genistein inhibits the reaction [[Lipopolysaccharides co-treated with IFNG protein co-treated with TNF protein] results in increased abundance of Nitric Oxide] (PMID 16366677)
- Genistein promotes the reaction [[Lipopolysaccharides co-treated with IFNG protein co-treated with TNF protein] results in increased expression of SOD2 protein] (PMID 16366677)
- IFNG promotes the reaction [Lipopolysaccharides results in increased abundance of Nitric Oxide] (PMID 21943492)
- IFNG protein affects the reaction [Lipopolysaccharides results in increased abundance of Nitric Oxide] (PMID 11727767)
- [IFNG protein co-treated with Lipopolysaccharides] results in increased abundance of Dinoprostone (PMID 12911628)
- [IFNG protein co-treated with Lipopolysaccharides] results in increased abundance of Nitric Oxide (PMID 12911628)
- [IFNG protein co-treated with Lipopolysaccharides] results in increased expression of NOS2 protein (PMID 12911628, 15223066)
- [IFNG protein co-treated with Lipopolysaccharides] results in increased expression of PTGS2 protein (PMID 12911628)
- IFNG protein promotes the reaction [Lipopolysaccharides results in increased expression of PLA2G2A protein] (PMID 21943492)
- IFNG protein promotes the reaction [Lipopolysaccharides results in increased expression of SOD2 protein] (PMID 15223066)
- Indomethacin inhibits the reaction [[IFNG protein co-treated with Lipopolysaccharides] results in increased abundance of Dinoprostone] (PMID 12911628)
- Indomethacin inhibits the reaction [[IFNG protein co-treated with Lipopolysaccharides] results in increased abundance of Nitric Oxide] (PMID 12911628)
- Irinotecan inhibits the reaction [Lipopolysaccharides results in increased expression of IFNG protein] (PMID 19401694)
- JUN protein affects the susceptibility to [IFNG protein co-treated with Lipopolysaccharides] (PMID 16307444)
- [Lipopolysaccharides co-treated with IFNG protein co-treated with (3R)-((2,3-dihydro-5-methyl-3-((4-morpholinyl)methyl)pyrrolo-(1,2,3-de)-1,4-benzoxazin-6-yl)(1-naphthalenyl))methanone] results in decreased expression of NOS2 mRNA (PMID 11520904)
- [Lipopolysaccharides co-treated with IFNG protein co-treated with Manganese] results in decreased abundance of Nitric Oxide (PMID 16488514)
- [Lipopolysaccharides co-treated with IFNG protein co-treated with TNF protein] results in increased abundance of Nitric Oxide (PMID 16366677)
- [Lipopolysaccharides co-treated with IFNG protein co-treated with TNF protein] results in increased abundance of Reactive Oxygen Species (PMID 16366677)
- [Lipopolysaccharides co-treated with IFNG protein co-treated with TNF protein] results in increased expression of NOS2 mRNA (PMID 16366677)
- [Lipopolysaccharides co-treated with IFNG protein co-treated with TNF protein] results in increased expression of NOS2 protein (PMID 16366677)
- [Lipopolysaccharides co-treated with IFNG protein co-treated with TNF protein] results in increased expression of SOD2 protein (PMID 16366677)
- [Lipopolysaccharides co-treated with IFNG protein] results in decreased abundance of Sphingomyelins (PMID 15223066)
- [Lipopolysaccharides co-treated with IFNG protein] results in increased abundance of Ceramides (PMID 15223066)
- [Lipopolysaccharides co-treated with IFNG protein] results in increased abundance of Free Radicals (PMID 16488514)
- [Lipopolysaccharides co-treated with IFNG protein] results in increased abundance of Nitric Oxide (PMID 11520904, 12620498, 16488514)
- [Lipopolysaccharides co-treated with IFNG protein] results in increased chemical synthesis of Reactive Oxygen Species (PMID 15223066)
- [Lipopolysaccharides co-treated with IFNG protein] results in increased degradation of NFKBIA protein (PMID 16488514)
- [Lipopolysaccharides co-treated with IFNG protein] results in increased expression of NOS2 mRNA (PMID 12620498, 16488514)
- [Lipopolysaccharides co-treated with IFNG protein] results in increased expression of NOS2 protein (PMID 12620498, 15223066, 16488514)
- [Lipopolysaccharides co-treated with IFNG protein] results in increased expression of PLA2G2A mRNA (PMID 21943492)
- [Lipopolysaccharides co-treated with IFNG protein] results in increased expression of PLA2G2A protein (PMID 21943492)
- [Lipopolysaccharides co-treated with IFNG protein] results in increased expression of TNF mRNA (PMID 16488514)
- [Lipopolysaccharides co-treated with IFNG protein] results in increased expression of TNF protein (PMID 16488514)
- [Lipopolysaccharides co-treated with IFNG protein] results in increased phosphorylation of MAPK1 protein (PMID 16488514)
- [Lipopolysaccharides co-treated with IFNG protein] results in increased phosphorylation of MAPK3 protein (PMID 16488514)
- [Lipopolysaccharides co-treated with IFNG] results in increased abundance of Nitrites (PMID 19457078)
- [Lipopolysaccharides co-treated with IFNG] results in increased phosphorylation of MAPK1 protein (PMID 21943492)
- [Lipopolysaccharides co-treated with IFNG] results in increased phosphorylation of MAPK3 protein (PMID 21943492)
- Manganese inhibits the reaction [[Lipopolysaccharides co-treated with IFNG protein] results in increased abundance of Nitric Oxide] (PMID 16488514)
- Manganese promotes the reaction [[Lipopolysaccharides co-treated with IFNG protein] results in increased abundance of Free Radicals] (PMID 16488514)
- Manganese promotes the reaction [[Lipopolysaccharides co-treated with IFNG protein] results in increased degradation of NFKBIA protein] (PMID 16488514)
- Manganese promotes the reaction [[Lipopolysaccharides co-treated with IFNG protein] results in increased expression of NOS2 mRNA] (PMID 16488514)
- Manganese promotes the reaction [[Lipopolysaccharides co-treated with IFNG protein] results in increased expression of NOS2 protein] (PMID 16488514)
- Manganese promotes the reaction [[Lipopolysaccharides co-treated with IFNG protein] results in increased expression of TNF mRNA] (PMID 16488514)
- Manganese promotes the reaction [[Lipopolysaccharides co-treated with IFNG protein] results in increased expression of TNF protein] (PMID 16488514)
- Manganese promotes the reaction [[Lipopolysaccharides co-treated with IFNG protein] results in increased phosphorylation of MAPK1 protein] (PMID 16488514)
- Manganese promotes the reaction [[Lipopolysaccharides co-treated with IFNG protein] results in increased phosphorylation of MAPK3 protein] (PMID 16488514)
- MIRLET7I mRNA affects the reaction [Lipopolysaccharides results in increased secretion of IFNG protein] (PMID 21742974)
- N-(2-cyclohexyloxy-4-nitrophenyl)methanesulfonamide inhibits the reaction [[IFNG protein co-treated with Lipopolysaccharides] results in increased abundance of Dinoprostone] (PMID 12911628)
